Terpenoid biosynthesis in Nectria sp

Class: Secondary metabolite biosynthesis

Member: FAD-dependent monooxygenase ntnA, gene ntnA, UniProt A0A455LLV4, EC 1.-.-.-
  Cofactors: FAD
  Location: Membrane; Multi-pass membrane protein
  Function: FAD-dependent monooxygenase; part of the gene cluster that mediates the biosynthesis of the meroterpenoids nectripenoids A and B, as well as cochliquninone D and isocochliquninone E (PubMed:29797385). The pathway probably begins with the HR-PKS ntnH that catalyzes two chain-extension steps to form a reduced triketide, which then primes the SAT domain in the NR-PKS ntnG to initiate three more cycles of extension to give a linear hexaketide corresponding to the polyketide part of nectripenoids (Probable). The FAD-dependent monooxygenase ntnJ then performs an oxidative decarboxylation at C11 of the ntnH/ntnG product, via an electrophilic aromatic hydroxylation with concomitant ipso-decarboxylation (Probable). The membrane-bound polyprenyl transferase ntnF then introduces a farnesyl group before the FAD-dependent monooxygenase ntnK functions as the first epoxidase on terminal C12'-C13' olefin, followed by a second epoxidation on C7'-C8' catalyzed by ntnA (Probable). The terpene cyclase/mutase ntnI then initiates the sequential tricyclic ring formation through protonation of the terminal epoxide and catalyzes the regioselective and stereoselective 6/6/6-tricyclic ring formation (Probable). The cytochrome P450 monooxygenase ntnM may then hydroxylate C1' (Probable).
  Evidence for the pathway: curator inference (PMID:29797385)
Member: Polyprenyl transferase ntnF, gene ntnF, UniProt A0A455LM21, EC 2.5.1.-
  Cofactors: Mg(2+)
  Location: Membrane; Multi-pass membrane protein
  Function: olyprenyl transferase; part of the gene cluster that mediates the biosynthesis of the meroterpenoids nectripenoids A and B, as well as cochliquninone D and isocochliquninone E (PubMed:29797385). The pathway probably begins with the HR-PKS ntnH that catalyzes two chain-extension steps to form a reduced triketide, which then primes the SAT domain in the NR-PKS ntnG to initiate three more cycles of extension to give a linear hexaketide corresponding to the polyketide part of nectripenoids (Probable). The FAD-dependent monooxygenase ntnJ then performs an oxidative decarboxylation at C11 of the ntnH/ntnG product, via an electrophilic aromatic hydroxylation with concomitant ipso-decarboxylation (Probable). The membrane-bound polyprenyl transferase ntnF then introduces a farnesyl group before the FAD-dependent monooxygenase ntnK functions as the first epoxidase on terminal C12'-C13' olefin, followed by a second epoxidation on C7'-C8' catalyzed by ntnA (Probable). The terpene cyclase/mutase ntnI then initiates the sequential tricyclic ring formation through protonation of the terminal epoxide and catalyzes the regioselective and stereoselective 6/6/6-tricyclic ring formation (Probable). The cytochrome P450 monooxygenase ntnM may then hydroxylate C1' (Probable).
  Evidence for the pathway: curator inference (PMID:29797385)
Member: Non-reducing polyketide synthase ntnG, gene ntnG, UniProt A0A455LXK0, EC 2.3.1.-
  Function: Non-reducing polyketide synthase; part of the gene cluster that mediates the biosynthesis of the meroterpenoids nectripenoids A and B, as well as cochliquninone D and isocochliquninone E (PubMed:29797385). The pathway probably begins with the HR-PKS ntnH that catalyzes two chain-extension steps to form a reduced triketide, which then primes the SAT domain in the NR-PKS ntnG to initiate three more cycles of extension to give a linear hexaketide corresponding to the polyketide part of nectripenoids (Probable). The FAD-dependent monooxygenase ntnJ then performs an oxidative decarboxylation at C11 of the ntnH/ntnG product, via an electrophilic aromatic hydroxylation with concomitant ipso-decarboxylation (Probable). The membrane-bound polyprenyl transferase ntnF then introduces a farnesyl group before the FAD-dependent monooxygenase ntnK functions as the first epoxidase on terminal C12'-C13' olefin, followed by a second epoxidation on C7'-C8' catalyzed by ntnA (Probable). The terpene cyclase/mutase ntnI then initiates the sequential tricyclic ring formation through protonation of the terminal epoxide and catalyzes the regioselective and stereoselective 6/6/6-tricyclic ring formation (Probable). The cytochrome P450 monooxygenase ntnM may then hydroxylate C1' (Probable).
  Evidence for the pathway: curator inference (PMID:29797385)
Member: Highly reducing polyketide synthase ntnH, gene ntnH, UniProt A0A455M2Y3, EC 2.3.1.-
  Function: Highly reducing polyketide synthase; part of the gene cluster that mediates the biosynthesis of the meroterpenoids nectripenoids A and B, as well as cochliquninone D and isocochliquninone E (PubMed:29797385). The pathway probably begins with the HR-PKS ntnH that catalyzes two chain-extension steps to form a reduced triketide, which then primes the SAT domain in the NR-PKS ntnG to initiate three more cycles of extension to give a linear hexaketide corresponding to the polyketide part of nectripenoids (Probable). The FAD-dependent monooxygenase ntnJ then performs an oxidative decarboxylation at C11 of the ntnH/ntnG product, via an electrophilic aromatic hydroxylation with concomitant ipso-decarboxylation (Probable). The membrane-bound polyprenyl transferase ntnF then introduces a farnesyl group before the FAD-dependent monooxygenase ntnK functions as the first epoxidase on terminal C12'-C13' olefin, followed by a second epoxidation on C7'-C8' catalyzed by ntnA (Probable). The terpene cyclase/mutase ntnI then initiates the sequential tricyclic ring formation through protonation of the terminal epoxide and catalyzes the regioselective and stereoselective 6/6/6-tricyclic ring formation (Probable). The cytochrome P450 monooxygenase ntnM may then hydroxylate C1' (Probable).
  Evidence for the pathway: curator inference (PMID:29797385)
Member: Terpene cyclase/mutase ntnI, gene ntnI, UniProt A0A455LRW3, EC 5.4.99.-
  Function: Terpene cyclase/mutase; part of the gene cluster that mediates the biosynthesis of the meroterpenoids nectripenoids A and B, as well as cochliquninone D and isocochliquninone E (PubMed:29797385). The pathway probably begins with the HR-PKS ntnH that catalyzes two chain-extension steps to form a reduced triketide, which then primes the SAT domain in the NR-PKS ntnG to initiate three more cycles of extension to give a linear hexaketide corresponding to the polyketide part of nectripenoids (Probable). The FAD-dependent monooxygenase ntnJ then performs an oxidative decarboxylation at C11 of the ntnH/ntnG product, via an electrophilic aromatic hydroxylation with concomitant ipso-decarboxylation (Probable). The membrane-bound polyprenyl transferase ntnF then introduces a farnesyl group before the FAD-dependent monooxygenase ntnK functions as the first epoxidase on terminal C12'-C13' olefin, followed by a second epoxidation on C7'-C8' catalyzed by ntnA (Probable). The terpene cyclase/mutase ntnI then initiates the sequential tricyclic ring formation through protonation of the terminal epoxide and catalyzes the regioselective and stereoselective 6/6/6-tricyclic ring formation (Probable). The cytochrome P450 monooxygenase ntnM may then hydroxylate C1' (Probable).
  Evidence for the pathway: curator inference (PMID:29797385)
Member: FAD-dependent monooxygenase ntnJ, gene ntnJ, UniProt A0A455LLW9, EC 1.-.-.-
  Cofactors: FAD
  Location: Membrane; Single-pass membrane protein
  Function: FAD-dependent monooxygenase; part of the gene cluster that mediates the biosynthesis of the meroterpenoids nectripenoids A and B, as well as cochliquninone D and isocochliquninone E (PubMed:29797385). The pathway probably begins with the HR-PKS ntnH that catalyzes two chain-extension steps to form a reduced triketide, which then primes the SAT domain in the NR-PKS ntnG to initiate three more cycles of extension to give a linear hexaketide corresponding to the polyketide part of nectripenoids (Probable). The FAD-dependent monooxygenase ntnJ then performs an oxidative decarboxylation at C11 of the ntnH/ntnG product, via an electrophilic aromatic hydroxylation with concomitant ipso-decarboxylation (Probable). The membrane-bound polyprenyl transferase ntnF then introduces a farnesyl group before the FAD-dependent monooxygenase ntnK functions as the first epoxidase on terminal C12'-C13' olefin, followed by a second epoxidation on C7'-C8' catalyzed by ntnA (Probable). The terpene cyclase/mutase ntnI then initiates the sequential tricyclic ring formation through protonation of the terminal epoxide and catalyzes the regioselective and stereoselective 6/6/6-tricyclic ring formation (Probable). The cytochrome P450 monooxygenase ntnM may then hydroxylate C1' (Probable).
  Evidence for the pathway: curator inference (PMID:29797385)
Member: FAD-dependent monooxygenase ntnK, gene ntnK, UniProt A0A455M7R7, EC 1.-.-.-
  Cofactors: FAD
  Location: Membrane; Multi-pass membrane protein
  Function: FAD-dependent monooxygenase; part of the gene cluster that mediates the biosynthesis of the meroterpenoids nectripenoids A and B, as well as cochliquninone D and isocochliquninone E (PubMed:29797385). The pathway probably begins with the HR-PKS ntnH that catalyzes two chain-extension steps to form a reduced triketide, which then primes the SAT domain in the NR-PKS ntnG to initiate three more cycles of extension to give a linear hexaketide corresponding to the polyketide part of nectripenoids (Probable). The FAD-dependent monooxygenase ntnJ then performs an oxidative decarboxylation at C11 of the ntnH/ntnG product, via an electrophilic aromatic hydroxylation with concomitant ipso-decarboxylation (Probable). The membrane-bound polyprenyl transferase ntnF then introduces a farnesyl group before the FAD-dependent monooxygenase ntnK functions as the first epoxidase on terminal C12'-C13' olefin, followed by a second epoxidation on C7'-C8' catalyzed by ntnA (Probable). The terpene cyclase/mutase ntnI then initiates the sequential tricyclic ring formation through protonation of the terminal epoxide and catalyzes the regioselective and stereoselective 6/6/6-tricyclic ring formation (Probable). The cytochrome P450 monooxygenase ntnM may then hydroxylate C1' (Probable).
  Evidence for the pathway: curator inference (PMID:29797385)
Member: NAD(P)H-dependent FMN reductase ntnL, gene ntnL, UniProt A0A455LN84, EC 1.5.1.39
  FMNH2 + NADP(+) = FMN + NADPH + 2 H(+) [RHEA:21624]
  FMNH2 + NAD(+) = FMN + NADH + 2 H(+) [RHEA:21620]
  Evidence for the pathway: curator inference (PMID:29797385)
Member: Cytochrome P450 monooxygenase ntnM, gene ntnM, UniProt A0A455LLV8, EC 1.-.-.-
  Cofactors: heme
  Location: Membrane; Single-pass membrane protein
  Function: Cytochrome P450 monooxygenase; part of the gene cluster that mediates the biosynthesis of the meroterpenoids nectripenoids A and B, as well as cochliquninone D and isocochliquninone E (PubMed:29797385). The pathway probably begins with the HR-PKS ntnH that catalyzes two chain-extension steps to form a reduced triketide, which then primes the SAT domain in the NR-PKS ntnG to initiate three more cycles of extension to give a linear hexaketide corresponding to the polyketide part of nectripenoids (Probable). The FAD-dependent monooxygenase ntnJ then performs an oxidative decarboxylation at C11 of the ntnH/ntnG product, via an electrophilic aromatic hydroxylation with concomitant ipso-decarboxylation (Probable). The membrane-bound polyprenyl transferase ntnF then introduces a farnesyl group before the FAD-dependent monooxygenase ntnK functions as the first epoxidase on terminal C12'-C13' olefin, followed by a second epoxidation on C7'-C8' catalyzed by ntnA (Probable). The terpene cyclase/mutase ntnI then initiates the sequential tricyclic ring formation through protonation of the terminal epoxide and catalyzes the regioselective and stereoselective 6/6/6-tricyclic ring formation (Probable). The cytochrome P450 monooxygenase ntnM may then hydroxylate C1' (Probable).
  Evidence for the pathway: curator inference (PMID:29797385)
